MRPL41: pathway-derived functional interactions
Reactome functional interaction network. Organism: Homo sapiens.

MRPL41 is acted on by [catalysis, same complex, shared input] AURKAIP1, CHCHD1, DAP3, ERAL1, KGD4, MRPS10, MRPS11, MRPS12, MRPS14, MRPS15, MRPS16, MRPS17, MRPS18A, MRPS18B, MRPS18C, MRPS2, MRPS21, MRPS22, MRPS23, MRPS24, MRPS25, MRPS26, MRPS27, MRPS28, MRPS30, MRPS31, MRPS33, MRPS34, MRPS35, MRPS5, MRPS6, MRPS7, MRPS9, PTCD3.
MRPL41 is acted on by [catalysis, shared input] MTIF2, MTIF3.
MRPL41 is functionally linked, without direction, to [same complex, shared input] GFM1, GFM2, MRPL58, MRRF, MTRF1L, TUFM.
MRPL41 is functionally linked, without direction, to [same complex] GADD45GIP1, MRPL1, MRPL10, MRPL11, MRPL12, MRPL13, MRPL14, MRPL15, MRPL16, MRPL17, MRPL18, MRPL19, MRPL2, MRPL20, MRPL21, MRPL22, MRPL23, MRPL24, MRPL27, MRPL28, MRPL3, MRPL30, MRPL32, MRPL33, MRPL34, MRPL35, MRPL36, MRPL37, MRPL38, MRPL39, MRPL4, MRPL40, MRPL42, MRPL43, MRPL44, MRPL45, MRPL46, MRPL47, MRPL48, MRPL49, MRPL50, MRPL51, MRPL52, MRPL53, MRPL54, MRPL55, MRPL57, MRPL9, OXA1L.